2-amino-3-ketobutyrate CoA ligase (Serine palmitoyltransferase 1, LCB1, UniProt P25045)

Organism: Saccharomyces cerevisiae S288C
EC: 2.3.1.50
Copies in the complex: 2

Reactions catalysed:
L-2-Amino-3-oxobutanoic acid + Coenzyme A => Acetyl-CoA + Glycine

Regulation:
Aminomalonic acid inhibits (-) 2-amino-3-ketobutyrate CoA ligase

Function:
Component of serine palmitoyltransferase (SPT), which catalyzes the committed step in the synthesis of sphingolipids, the condensation of serine with palmitoyl CoA to form the long chain base 3-ketosphinganine.